Reaction class: C5x-C8y:O5x+*-*+C8y:C2y+C8y-C8y+C8y; C6a-C8y:O6a+*-*+C8y:C2c+O6a-C8y+O1a
KEGG reaction class RC01367 (atom-type changes at the reaction centre, the different atoms and the matched atoms)

## Substrate-product pairs
3,4-Dihydroxyfluorene / 2-Hydroxy-4-(1-oxo-1,3-dihydro-2H-inden-2-ylidene)-but-2-enoic acid

## Reactions
3,4-Dihydroxyfluorene + Oxygen <=> 2-Hydroxy-4-(1-oxo-1,3-dihydro-2H-inden-2-ylidene)-but-2-enoic acid (R05410)

## Pathways
Polycyclic aromatic hydrocarbon degradation (rn00624)
Microbial metabolism in diverse environments (rn01120)
